Schematic model depicting the promotion of esophageal squamous cell carcinoma (ESCC) cell metastasis
TOPK promotes metastasis of esophageal squamous cell carcinoma by activating the Src/GSK3β/STAT3 signaling pathway via γ-catenin. Yanan Jiang, et al. BMC Cancer. 2019;19:1264. PMC6937732, F8

Schematic model depicting the promotion of esophageal squamous cell carcinoma (ESCC) cell metastasis. TOPK binds to γ-catenin and the deregulated γ-catenin activates the Src/GSK3β/STAT3 signaling pathway. TOPK also activates the ERK and Src/GSK3β/STAT3 signal pathway. These two activated pathways increase the cancer cell invasion and mobility and subsequently promote ESCC metastasis. Further, the TOPK inhibitor, HI-TOPK-032 inhibits the activated Src/GSK3β/STAT3 and ERK signaling pathways resulting in decreased ESCC metastasis

Candidate Homo sapiens genes, from OCR of the figure and alias matching: SRC, GSK3B, STAT3
